A drug

Efficacy
- Anti-inflammatory (enzyme)

The drug described above: alpha Amylase (USAN)
KEGG drug D02831
Also called: Fortizyme (TN)

Classification
- Risk category of Japanese OTC drugs > Third-class OTC drugs > Inorganic and organic chemicals > Amylase
- Risk category of Japanese OTC drugs > Third-class OTC drugs > Inorganic and organic chemicals > Diasmin

Comment
- Product (mixture): D08708<JP>

Cross-references
- CAS: 9000-90-2
- PubChem: 17396988
- NIKKAJI: J209.101A
